zealexin B3, zealexin C2 biosynthetic gene cluster from Zea mays (MIBiG BGC0002391)

Organism: Zea mays (NCBI taxon 4577)
Biosynthetic class: terpene
Locus: GPC_000007943.1, positions 285583114-285654925. Evidence linking the locus to the compound: Heterologous expression; Gene expression correlated with compound production
Annotation: completeness unknown, quality questionable.

Compounds
- zealexin B3: also called 4'-dihydroxy-5', 5'-dimethyl-[1, 1, 1'-bi(cyclohexane)]-1', 3-diene-4-carboxylic acid ; C15H20O3, 248.1400 Da; class Sesquiterpenoid; SMILES CC1(C)CCC=C(C2=CC=C(C(O)=O)CC2)C1O; bioactivity: antifungal; structure evidence: NMR [PMID 33106639]
- zealexin C2: C15H18O3, 246.1300 Da; class Sesquiterpenoid; SMILES CC1(C)CCC=C(C2=CC=C(C(O)=O)C=C2)C1O; bioactivity: antifungal; structure evidence: NMR [PMID 33106639]; database ids pubchem:16105448

Genes, in cluster order
- LOC103644033 (XP_008665446.1): cytochrome P450 81Q32. predicted role: biosynthetic, additional; domains p450
- LOC100191791 (NP_001130688.1): uncharacterized protein LOC100191791. predicted role: biosynthetic, additional; domains p450

References: PMID 33106639, doi:10.1038/s41477-020-00787-9